Nucleotide Salvage
Organism: Homo sapiens
SIGNOR pathway: SIGNOR-XS

Causal relations, from stimulus to outcome:
- N(6)-methyl-AMP(2-) (small molecule) up-regulates the quantity of methylammonium (small molecule) as its precursor.
  Evidence (PMID 29884623; Homo sapiens): We show that Arabidopsis thaliana and human cells require an N6-mAMP deaminase (ADAL, renamed MAPDA) to catabolize N6-mAMP to inosine monophosphate in vivo by hydrolytically removing the aminomethyl group.
- guanine (small molecule) up-regulates the quantity of guanosine (small molecule) as its precursor.
  Evidence (PMID 35063692; Homo sapiens): Purine nucleoside phosphorylase (PNP) is a key enzyme in the purine salvage pathway. Inosine and guanosine and the respective deoxynucleosides are substrates of this enzyme. Adenosine and deoxyadenosine are mainly deaminated by adenosine deaminase respectively to inosine and deoxyinosine which are in turn catabolized by PNP
- guanine (small molecule) up-regulates the quantity of 2'-deoxyguanosine (small molecule) as its precursor.
  Evidence (PMID 35063692; Homo sapiens): Purine nucleoside phosphorylase (PNP) is a key enzyme in the purine salvage pathway. Inosine and guanosine and the respective deoxynucleosides are substrates of this enzyme. Adenosine and deoxyadenosine are mainly deaminated by adenosine deaminase respectively to inosine and deoxyinosine which are in turn catabolized by PNP
- guanine (small molecule) up-regulates the quantity of guanosine 5'-monophosphate(2-) (small molecule) as its precursor.
  Evidence (PMID 10338013; Homo sapiens): Hypoxanthine phosphoribosyltransferase @HGPRTase; EC 2.4.2.8; hypoxanthine pyrophosphate phosphoribosyltransferase# is a purine salvage enzyme that catalyzes the reversible transfer of the 5-phosphoribosyl group between a-d-5-phosphoribosyl-1- pyrophosphate ~PRPP! and a purine base ~hypoxanthine or guanine! to form a purine nucleotide @inosine monophosphate ~IMP! or guanosine monophosphate ~GMP!#.
- N(6)-methyl-dAMP(2-) (small molecule) up-regulates the quantity of 2'-deoxyinosine 5'-phosphate(2-) (small molecule) as its precursor.
  Evidence (PMID 29884623; Homo sapiens): We show that Arabidopsis thaliana and human cells require an N6-mAMP deaminase (ADAL, renamed MAPDA) to catabolize N6-mAMP to inosine monophosphate in vivo by hydrolytically removing the aminomethyl group.
- 2'-deoxyadenosine (small molecule) up-regulates the quantity of 2'-deoxyadenosine 5'-monophosphate(2-) (small molecule) as its precursor.
  Evidence (PMID 20637175; Homo sapiens): Human deoxycytidine kinase (dCK4; EC 2.7.1.74) catalyzes the phosphorylation of 2′-deoxycytidine (dCyd), 2′-deoxyadenosine and 2′-deoxyguanosine to their corresponding monophosphate forms, using ATP or UTP as phosphoryl donors. This reaction is the first and rate-limiting step of the deoxyribonucleoside salvage pathway, which provides deoxynucleoside triphosphates for DNA replication and repair as an alternative to de novo nucleotide synthesis
- hypoxanthine (small molecule) up-regulates the quantity of IMP (small molecule) as its precursor.
  Evidence (PMID 10338013; Homo sapiens): Hypoxanthine phosphoribosyltransferase @HGPRTase; EC 2.4.2.8; hypoxanthine pyrophosphate phosphoribosyltransferase# is a purine salvage enzyme that catalyzes the reversible transfer of the 5-phosphoribosyl group between a-d-5-phosphoribosyl-1- pyrophosphate ~PRPP! and a purine base ~hypoxanthine or guanine! to form a purine nucleotide @inosine monophosphate ~IMP! or guanosine monophosphate ~GMP!#.
- hypoxanthine (small molecule) up-regulates the quantity of inosine (small molecule) as its precursor.
  Evidence (PMID 35063692; Homo sapiens): Purine nucleoside phosphorylase (PNP) is a key enzyme in the purine salvage pathway. Inosine and guanosine and the respective deoxynucleosides are substrates of this enzyme. Adenosine and deoxyadenosine are mainly deaminated by adenosine deaminase respectively to inosine and deoxyinosine which are in turn catabolized by PNP
- hypoxanthine (small molecule) up-regulates the quantity of 2'-deoxyinosine (small molecule) as its precursor.
  Evidence (PMID 35063692; Homo sapiens): Purine nucleoside phosphorylase (PNP) is a key enzyme in the purine salvage pathway. Inosine and guanosine and the respective deoxynucleosides are substrates of this enzyme. Adenosine and deoxyadenosine are mainly deaminated by adenosine deaminase respectively to inosine and deoxyinosine which are in turn catabolized by PNP
- uracil (small molecule) up-regulates the quantity of 2'-deoxyuridine (small molecule) as its precursor.
  Evidence (PMID 21855639; Homo sapiens): Uridine phosphorylase (UPP) catalyzes the reversible conversion of uridine to uracil and ribose-1-phosphate and plays an important pharmacological role in activating fluoropyrimidine nucleoside chemotherapeutic agents such as 5-fluorouracil and capecitabine. Most vertebrate animals, including humans, possess two homologs of this enzyme (UPP1 & UPP2), of which UPP1 has been more thoroughly studied and is better characterized
- uracil (small molecule) up-regulates the quantity of uridine (small molecule) as its precursor.
  Evidence (PMID 21855639; Homo sapiens): Uridine phosphorylase (UPP) catalyzes the reversible conversion of uridine to uracil and ribose-1-phosphate and plays an important pharmacological role in activating fluoropyrimidine nucleoside chemotherapeutic agents such as 5-fluorouracil and capecitabine. Most vertebrate animals, including humans, possess two homologs of this enzyme (UPP1 & UPP2), of which UPP1 has been more thoroughly studied and is better characterized
- thymine (small molecule) up-regulates the quantity of thymidine (small molecule) as its precursor.
  Evidence (PMID 24407036; Homo sapiens): Human Thymidine Phosphorylase (HTP), also known as the platelet-derived endothelial cell growth factor (PD-ECGF) or gliostatin, catalyzes the reversible phosphorolysis of thymidine (dThd) to thymine and 2-deoxy-α-d-ribose-1-phosphate (2dR1P). HTP is a key enzyme in the pyrimidine salvage pathway involved in dThd homeostasis in cells.
- 5-phospho-α-D-ribose 1-diphosphate (small molecule) up-regulates the quantity of AMP (small molecule) as its precursor.
  Evidence (PMID 15196008; Homo sapiens): In mammals, adenine phosphoribosyltransferase (APRT, EC 2.4.2.7) is present in all tissues and provides the only known mechanism for the metabolic salvage of adenine resulting from the polyamine biosynthesis pathway or from dietary sources. Phosphoribosyltransferases (PRTases) catalyze the displacement of a PRPP α-1'-pyrophosphate through a nitrogen-containing nucleophile. The reaction products are a β-1-substituted ribose 5'-phosphate and a free pyrophosphate (PP)
- 5-phospho-α-D-ribose 1-diphosphate (small molecule) up-regulates the quantity of IMP (small molecule) as its precursor.
  Evidence (PMID 10338013; Homo sapiens): Hypoxanthine phosphoribosyltransferase @HGPRTase; EC 2.4.2.8; hypoxanthine pyrophosphate phosphoribosyltransferase# is a purine salvage enzyme that catalyzes the reversible transfer of the 5-phosphoribosyl group between a-d-5-phosphoribosyl-1- pyrophosphate ~PRPP! and a purine base ~hypoxanthine or guanine! to form a purine nucleotide @inosine monophosphate ~IMP! or guanosine monophosphate ~GMP!#.
- 5-phospho-α-D-ribose 1-diphosphate (small molecule) up-regulates the quantity of guanosine 5'-monophosphate(2-) (small molecule) as its precursor.
  Evidence (PMID 10338013; Homo sapiens): Hypoxanthine phosphoribosyltransferase @HGPRTase; EC 2.4.2.8; hypoxanthine pyrophosphate phosphoribosyltransferase# is a purine salvage enzyme that catalyzes the reversible transfer of the 5-phosphoribosyl group between a-d-5-phosphoribosyl-1- pyrophosphate ~PRPP! and a purine base ~hypoxanthine or guanine! to form a purine nucleotide @inosine monophosphate ~IMP! or guanosine monophosphate ~GMP!#.
- pseudouridine 5'-phosphate(2-) (small molecule) up-regulates the quantity of pseudouridine (small molecule) as its precursor.
  Evidence (PMID 20722631; Homo sapiens): Purified human recombinant HDHD1 dephosphorylated pseudouridine 5′-phosphate with a kcat of 1.6 s−1, a Km of 0.3 μM and a catalytic efficiency at least 1000-fold higher than that on which it acted on other phosphate esters, including 5′-UMP.
- TK2 (Thymidine kinase 2, mitochondrial) up-regulates the quantity of dUMP(2-) (small molecule) by chemical modification.
  Evidence (PMID 25215937; Homo sapiens): Thymidine kinase 2 (TK2, EC 27.1.21) catalyzes the transfer of the γ-phosphate group from ATP to the 5′-hydroxyl group of thymidine (dT), deoxycytidine (dC), or deoxyuridine (dU) to form their corresponding monophosphates.
- TK2 up-regulates the quantity of dTMP(2-) (small molecule) by chemical modification.
  Evidence (PMID 25215937; Homo sapiens): Thymidine kinase 2 (TK2, EC 27.1.21) catalyzes the transfer of the γ-phosphate group from ATP to the 5′-hydroxyl group of thymidine (dT), deoxycytidine (dC), or deoxyuridine (dU) to form their corresponding monophosphates.
- TK2 up-regulates the quantity of 2'-deoxycytosine 5'-monophosphate(2-) (small molecule) by chemical modification.
  Evidence (PMID 25215937; Homo sapiens): Thymidine kinase 2 (TK2, EC 27.1.21) catalyzes the transfer of the γ-phosphate group from ATP to the 5′-hydroxyl group of thymidine (dT), deoxycytidine (dC), or deoxyuridine (dU) to form their corresponding monophosphates.
- TK2 up-regulates the quantity of ADP(3-) (small molecule) by chemical modification.
  Evidence (PMID 25215937; Homo sapiens): Thymidine kinase 2 (TK2, EC 27.1.21) catalyzes the transfer of the γ-phosphate group from ATP to the 5′-hydroxyl group of thymidine (dT), deoxycytidine (dC), or deoxyuridine (dU) to form their corresponding monophosphates.
- UPP2 (Uridine phosphorylase 2) up-regulates the quantity of 2'-deoxyuridine (small molecule) by chemical modification.
  Evidence (PMID 21855639; Homo sapiens): Uridine phosphorylase (UPP) catalyzes the reversible conversion of uridine to uracil and ribose-1-phosphate and plays an important pharmacological role in activating fluoropyrimidine nucleoside chemotherapeutic agents such as 5-fluorouracil and capecitabine. Most vertebrate animals, including humans, possess two homologs of this enzyme (UPP1 & UPP2), of which UPP1 has been more thoroughly studied and is better characterized
- UPP2 up-regulates the quantity of uridine (small molecule) by chemical modification.
  Evidence (PMID 21855639; Homo sapiens): Uridine phosphorylase (UPP) catalyzes the reversible conversion of uridine to uracil and ribose-1-phosphate and plays an important pharmacological role in activating fluoropyrimidine nucleoside chemotherapeutic agents such as 5-fluorouracil and capecitabine. Most vertebrate animals, including humans, possess two homologs of this enzyme (UPP1 & UPP2), of which UPP1 has been more thoroughly studied and is better characterized
- PNP (Purine nucleoside phosphorylase) up-regulates the quantity of guanosine (small molecule) by chemical modification.
  Evidence (PMID 35063692; Homo sapiens): Purine nucleoside phosphorylase (PNP) is a key enzyme in the purine salvage pathway. Inosine and guanosine and the respective deoxynucleosides are substrates of this enzyme. Adenosine and deoxyadenosine are mainly deaminated by adenosine deaminase respectively to inosine and deoxyinosine which are in turn catabolized by PNP
- PNP up-regulates the quantity of inosine (small molecule) by chemical modification.
  Evidence (PMID 35063692; Homo sapiens): Purine nucleoside phosphorylase (PNP) is a key enzyme in the purine salvage pathway. Inosine and guanosine and the respective deoxynucleosides are substrates of this enzyme. Adenosine and deoxyadenosine are mainly deaminated by adenosine deaminase respectively to inosine and deoxyinosine which are in turn catabolized by PNP
- PNP up-regulates the quantity of 2'-deoxyguanosine (small molecule) by chemical modification.
  Evidence (PMID 35063692; Homo sapiens): Purine nucleoside phosphorylase (PNP) is a key enzyme in the purine salvage pathway. Inosine and guanosine and the respective deoxynucleosides are substrates of this enzyme. Adenosine and deoxyadenosine are mainly deaminated by adenosine deaminase respectively to inosine and deoxyinosine which are in turn catabolized by PNP
- PNP up-regulates the quantity of 2'-deoxyinosine (small molecule) by chemical modification.
  Evidence (PMID 35063692; Homo sapiens): Purine nucleoside phosphorylase (PNP) is a key enzyme in the purine salvage pathway. Inosine and guanosine and the respective deoxynucleosides are substrates of this enzyme. Adenosine and deoxyadenosine are mainly deaminated by adenosine deaminase respectively to inosine and deoxyinosine which are in turn catabolized by PNP
- HPRT1 (Hypoxanthine-guanine phosphoribosyltransferase) up-regulates the quantity of IMP (small molecule) by chemical modification.
  Evidence (PMID 10338013; Homo sapiens): Hypoxanthine phosphoribosyltransferase @HGPRTase; EC 2.4.2.8; hypoxanthine pyrophosphate phosphoribosyltransferase# is a purine salvage enzyme that catalyzes the reversible transfer of the 5-phosphoribosyl group between a-d-5-phosphoribosyl-1- pyrophosphate ~PRPP! and a purine base ~hypoxanthine or guanine! to form a purine nucleotide @inosine monophosphate ~IMP! or guanosine monophosphate ~GMP!#.
- HPRT1 up-regulates the quantity of guanosine 5'-monophosphate(2-) (small molecule) by chemical modification.
  Evidence (PMID 10338013; Homo sapiens): Hypoxanthine phosphoribosyltransferase @HGPRTase; EC 2.4.2.8; hypoxanthine pyrophosphate phosphoribosyltransferase# is a purine salvage enzyme that catalyzes the reversible transfer of the 5-phosphoribosyl group between a-d-5-phosphoribosyl-1- pyrophosphate ~PRPP! and a purine base ~hypoxanthine or guanine! to form a purine nucleotide @inosine monophosphate ~IMP! or guanosine monophosphate ~GMP!#.
- TK1 (Thymidine kinase, cytosolic) up-regulates the quantity of dTMP(2-) (small molecule) by chemical modification.
  Evidence (PMID 17407781; Homo sapiens): The two dTTP biosynthetic routes are the de novo and the salvage pathways. Human thymidine kinase 1 (hTK1) catalyzes the first enzymatic step in the salvage pathway converting thymidine into thymidine monophosphate.
- TK1 up-regulates the quantity of ADP(3-) (small molecule) by chemical modification.
  Evidence (PMID 17407781; Homo sapiens): The two dTTP biosynthetic routes are the de novo and the salvage pathways. Human thymidine kinase 1 (hTK1) catalyzes the first enzymatic step in the salvage pathway converting thymidine into thymidine monophosphate.
- APRT (Adenine phosphoribosyltransferase) down-regulates the quantity of adenine (small molecule) by chemical modification.
  Evidence (PMID 15196008; Homo sapiens): In mammals, adenine phosphoribosyltransferase (APRT, EC 2.4.2.7) is present in all tissues and provides the only known mechanism for the metabolic salvage of adenine resulting from the polyamine biosynthesis pathway or from dietary sources. Phosphoribosyltransferases (PRTases) catalyze the displacement of a PRPP α-1'-pyrophosphate through a nitrogen-containing nucleophile. The reaction products are a β-1-substituted ribose 5'-phosphate and a free pyrophosphate (PP)
- APRT up-regulates the quantity of AMP (small molecule) by chemical modification.
  Evidence (PMID 15196008; Homo sapiens): In mammals, adenine phosphoribosyltransferase (APRT, EC 2.4.2.7) is present in all tissues and provides the only known mechanism for the metabolic salvage of adenine resulting from the polyamine biosynthesis pathway or from dietary sources. Phosphoribosyltransferases (PRTases) catalyze the displacement of a PRPP α-1'-pyrophosphate through a nitrogen-containing nucleophile. The reaction products are a β-1-substituted ribose 5'-phosphate and a free pyrophosphate (PP)
- APRT up-regulates the quantity of diphosphate(3-) (small molecule) by chemical modification.
  Evidence (PMID 15196008; Homo sapiens): In mammals, adenine phosphoribosyltransferase (APRT, EC 2.4.2.7) is present in all tissues and provides the only known mechanism for the metabolic salvage of adenine resulting from the polyamine biosynthesis pathway or from dietary sources. Phosphoribosyltransferases (PRTases) catalyze the displacement of a PRPP α-1'-pyrophosphate through a nitrogen-containing nucleophile. The reaction products are a β-1-substituted ribose 5'-phosphate and a free pyrophosphate (PP)
- TYMP (Thymidine phosphorylase) up-regulates the quantity of thymidine (small molecule) by chemical modification.
  Evidence (PMID 24407036; Homo sapiens): Human Thymidine Phosphorylase (HTP), also known as the platelet-derived endothelial cell growth factor (PD-ECGF) or gliostatin, catalyzes the reversible phosphorolysis of thymidine (dThd) to thymine and 2-deoxy-α-d-ribose-1-phosphate (2dR1P). HTP is a key enzyme in the pyrimidine salvage pathway involved in dThd homeostasis in cells.
- AMPD1 (AMP deaminase 1) up-regulates the quantity of ammonium (small molecule) by chemical modification.
  Evidence (PMID 26321268; Homo sapiens): AMP deaminase (AMPD; EC 3.5.4.6) catalyzes hydrolysis of the amino group from the adenine ring of AMP resulting in production of inosine 5'-monophosphate (IMP) and ammonia.
- AMPD1 up-regulates the quantity of IMP (small molecule) by chemical modification.
  Evidence (PMID 26321268; Homo sapiens): AMP deaminase (AMPD; EC 3.5.4.6) catalyzes hydrolysis of the amino group from the adenine ring of AMP resulting in production of inosine 5'-monophosphate (IMP) and ammonia.
- DCK (Deoxycytidine kinase) up-regulates the quantity of 2'-deoxycytosine 5'-monophosphate(2-) (small molecule) by chemical modification.
  Evidence (PMID 20637175; Homo sapiens): Human deoxycytidine kinase (dCK4; EC 2.7.1.74) catalyzes the phosphorylation of 2′-deoxycytidine (dCyd), 2′-deoxyadenosine and 2′-deoxyguanosine to their corresponding monophosphate forms, using ATP or UTP as phosphoryl donors. This reaction is the first and rate-limiting step of the deoxyribonucleoside salvage pathway, which provides deoxynucleoside triphosphates for DNA replication and repair as an alternative to de novo nucleotide synthesis
- DCK up-regulates the quantity of ADP(3-) (small molecule) by chemical modification.
  Evidence (PMID 20637175; Homo sapiens): Human deoxycytidine kinase (dCK4; EC 2.7.1.74) catalyzes the phosphorylation of 2′-deoxycytidine (dCyd), 2′-deoxyadenosine and 2′-deoxyguanosine to their corresponding monophosphate forms, using ATP or UTP as phosphoryl donors. This reaction is the first and rate-limiting step of the deoxyribonucleoside salvage pathway, which provides deoxynucleoside triphosphates for DNA replication and repair as an alternative to de novo nucleotide synthesis
- CDA (Cytidine deaminase) up-regulates the quantity of uridine (small molecule) by chemical modification.
  Evidence (PMID 24183806; Homo sapiens): Cytidine deaminase (CDA, cytidine/2′-deoxycytidine aminohydrolase; EC 3.5.4.5, gene map locus 1p36.2-p35) is an enzyme of the pyrimidine salvage pathways, which catalyzes the formation of uridine and 2′-deoxyuridine by hydrolytic deamination of cytidine and 2′deoxycytidine, respectively.
- CDA up-regulates the quantity of 2'-deoxyuridine (small molecule) by chemical modification.
  Evidence (PMID 24183806; Homo sapiens): Cytidine deaminase (CDA, cytidine/2′-deoxycytidine aminohydrolase; EC 3.5.4.5, gene map locus 1p36.2-p35) is an enzyme of the pyrimidine salvage pathways, which catalyzes the formation of uridine and 2′-deoxyuridine by hydrolytic deamination of cytidine and 2′deoxycytidine, respectively.
- CDA down-regulates the quantity of 2'-deoxycytidine (small molecule) by chemical modification.
  Evidence (PMID 24183806; Homo sapiens): Cytidine deaminase (CDA, cytidine/2′-deoxycytidine aminohydrolase; EC 3.5.4.5, gene map locus 1p36.2-p35) is an enzyme of the pyrimidine salvage pathways, which catalyzes the formation of uridine and 2′-deoxyuridine by hydrolytic deamination of cytidine and 2′deoxycytidine, respectively.
- CDA down-regulates the quantity of cytidine (small molecule) by chemical modification.
  Evidence (PMID 24183806; Homo sapiens): Cytidine deaminase (CDA, cytidine/2′-deoxycytidine aminohydrolase; EC 3.5.4.5, gene map locus 1p36.2-p35) is an enzyme of the pyrimidine salvage pathways, which catalyzes the formation of uridine and 2′-deoxyuridine by hydrolytic deamination of cytidine and 2′deoxycytidine, respectively.
- CDA down-regulates the quantity of water (small molecule) by chemical modification.
  Evidence (PMID 24183806; Homo sapiens): Cytidine deaminase (CDA, cytidine/2′-deoxycytidine aminohydrolase; EC 3.5.4.5, gene map locus 1p36.2-p35) is an enzyme of the pyrimidine salvage pathways, which catalyzes the formation of uridine and 2′-deoxyuridine by hydrolytic deamination of cytidine and 2′deoxycytidine, respectively.
- GMPR (GMP reductase 1) up-regulates the quantity of ammonium (small molecule) by chemical modification.
  Evidence (PMID 33369428; Homo sapiens): The human GMPR enzyme maintains the intracellular balance between the adenine and guanine nucleotide pools. The chemical reaction of this enzyme proceeds by deamination and hydride transfer steps. In deamination, the thiol group of Cys186 reacts on C2 of 5GP to form an intermediate E-XMP. In the second step, nicotinamide moves adjacent to C2 of E-XMP to allow hydride ion transfer, resulting in the production of inosine-5′-monophosphate (IMP) (Figure S4).
- GMPR up-regulates the quantity of NADP(3-) (small molecule) by chemical modification.
  Evidence (PMID 33369428; Homo sapiens): The human GMPR enzyme maintains the intracellular balance between the adenine and guanine nucleotide pools. The chemical reaction of this enzyme proceeds by deamination and hydride transfer steps. In deamination, the thiol group of Cys186 reacts on C2 of 5GP to form an intermediate E-XMP. In the second step, nicotinamide moves adjacent to C2 of E-XMP to allow hydride ion transfer, resulting in the production of inosine-5′-monophosphate (IMP) (Figure S4).
- GMPR up-regulates the quantity of IMP (small molecule) by chemical modification.
  Evidence (PMID 33369428; Homo sapiens): The human GMPR enzyme maintains the intracellular balance between the adenine and guanine nucleotide pools. The chemical reaction of this enzyme proceeds by deamination and hydride transfer steps. In deamination, the thiol group of Cys186 reacts on C2 of 5GP to form an intermediate E-XMP. In the second step, nicotinamide moves adjacent to C2 of E-XMP to allow hydride ion transfer, resulting in the production of inosine-5′-monophosphate (IMP) (Figure S4).
- AMPD3 (AMP deaminase 3) up-regulates the quantity of IMP (small molecule) by chemical modification.
  Evidence (PMID 26321268; Homo sapiens): AMP deaminase (AMPD; EC 3.5.4.6) catalyzes hydrolysis of the amino group from the adenine ring of AMP resulting in production of inosine 5'-monophosphate (IMP) and ammonia.
- AMPD3 up-regulates the quantity of ammonium (small molecule) by chemical modification.
  Evidence (PMID 26321268; Homo sapiens): AMP deaminase (AMPD; EC 3.5.4.6) catalyzes hydrolysis of the amino group from the adenine ring of AMP resulting in production of inosine 5'-monophosphate (IMP) and ammonia.
- AMPD2 (AMP deaminase 2) up-regulates the quantity of IMP (small molecule) by chemical modification.
  Evidence (PMID 26321268; Homo sapiens): AMP deaminase (AMPD; EC 3.5.4.6) catalyzes hydrolysis of the amino group from the adenine ring of AMP resulting in production of inosine 5'-monophosphate (IMP) and ammonia.
- AMPD2 up-regulates the quantity of ammonium (small molecule) by chemical modification.
  Evidence (PMID 26321268; Homo sapiens): AMP deaminase (AMPD; EC 3.5.4.6) catalyzes hydrolysis of the amino group from the adenine ring of AMP resulting in production of inosine 5'-monophosphate (IMP) and ammonia.
- PUDP (Pseudouridine-5'-phosphatase) up-regulates the quantity of pseudouridine (small molecule) by chemical modification.
  Evidence (PMID 20722631; Homo sapiens): Purified human recombinant HDHD1 dephosphorylated pseudouridine 5′-phosphate with a kcat of 1.6 s−1, a Km of 0.3 μM and a catalytic efficiency at least 1000-fold higher than that on which it acted on other phosphate esters, including 5′-UMP.
- UPP1 (Uridine phosphorylase 1) up-regulates the quantity of uridine (small molecule) by chemical modification.
  Evidence (PMID 21855639; Homo sapiens): Uridine phosphorylase (UPP) catalyzes the reversible conversion of uridine to uracil and ribose-1-phosphate and plays an important pharmacological role in activating fluoropyrimidine nucleoside chemotherapeutic agents such as 5-fluorouracil and capecitabine. Most vertebrate animals, including humans, possess two homologs of this enzyme (UPP1 & UPP2), of which UPP1 has been more thoroughly studied and is better characterized
- UPP1 up-regulates the quantity of 2'-deoxyuridine (small molecule) by chemical modification.
  Evidence (PMID 21855639; Homo sapiens): Uridine phosphorylase (UPP) catalyzes the reversible conversion of uridine to uracil and ribose-1-phosphate and plays an important pharmacological role in activating fluoropyrimidine nucleoside chemotherapeutic agents such as 5-fluorouracil and capecitabine. Most vertebrate animals, including humans, possess two homologs of this enzyme (UPP1 & UPP2), of which UPP1 has been more thoroughly studied and is better characterized
- DGUOK (Deoxyguanosine kinase, mitochondrial) up-regulates the quantity of 2'-deoxyguanosine 5'-monophosphate(2-) (small molecule) by chemical modification.
  Evidence (PMID 17073823; Homo sapiens): DGUOK [dG (deoxyguanosine) kinase] is one of the two mitochondrial deoxynucleoside salvage pathway enzymes involved in precursor synthesis for mtDNA (mitochondrial DNA) replication. DGUOK is responsible for the initial rate-limiting phosphorylation of the purine deoxynucleosides, using a nucleoside triphosphate as phosphate donor.
- DGUOK up-regulates the quantity of ADP(3-) (small molecule) by chemical modification.
  Evidence (PMID 17073823; Homo sapiens): DGUOK [dG (deoxyguanosine) kinase] is one of the two mitochondrial deoxynucleoside salvage pathway enzymes involved in precursor synthesis for mtDNA (mitochondrial DNA) replication. DGUOK is responsible for the initial rate-limiting phosphorylation of the purine deoxynucleosides, using a nucleoside triphosphate as phosphate donor.
- DGUOK up-regulates the quantity of 2'-deoxyinosine 5'-phosphate(2-) (small molecule) by chemical modification.
  Evidence (PMID 17073823; Homo sapiens): DGUOK [dG (deoxyguanosine) kinase] is one of the two mitochondrial deoxynucleoside salvage pathway enzymes involved in precursor synthesis for mtDNA (mitochondrial DNA) replication. DGUOK is responsible for the initial rate-limiting phosphorylation of the purine deoxynucleosides, using a nucleoside triphosphate as phosphate donor.
- DGUOK up-regulates the quantity of 2'-deoxyadenosine 5'-monophosphate(2-) (small molecule) by chemical modification.
  Evidence (PMID 17073823; Homo sapiens): DGUOK [dG (deoxyguanosine) kinase] is one of the two mitochondrial deoxynucleoside salvage pathway enzymes involved in precursor synthesis for mtDNA (mitochondrial DNA) replication. DGUOK is responsible for the initial rate-limiting phosphorylation of the purine deoxynucleosides, using a nucleoside triphosphate as phosphate donor.
- MAPDA (N6-Methyl-AMP deaminase) up-regulates the quantity of methylammonium (small molecule) by chemical modification.
  Evidence (PMID 29884623; Homo sapiens): We show that Arabidopsis thaliana and human cells require an N6-mAMP deaminase (ADAL, renamed MAPDA) to catabolize N6-mAMP to inosine monophosphate in vivo by hydrolytically removing the aminomethyl group.
- MAPDA up-regulates the quantity of 2'-deoxyinosine 5'-phosphate(2-) (small molecule) by chemical modification.
  Evidence (PMID 29884623; Homo sapiens): We show that Arabidopsis thaliana and human cells require an N6-mAMP deaminase (ADAL, renamed MAPDA) to catabolize N6-mAMP to inosine monophosphate in vivo by hydrolytically removing the aminomethyl group.
- MAPDA up-regulates the quantity of IMP (small molecule) by chemical modification.
  Evidence (PMID 29884623; Homo sapiens): We show that Arabidopsis thaliana and human cells require an N6-mAMP deaminase (ADAL, renamed MAPDA) to catabolize N6-mAMP to inosine monophosphate in vivo by hydrolytically removing the aminomethyl group.
- UCK2 (Uridine-cytidine kinase 2) up-regulates the quantity of uridine 5'-monophosphate(2-) (small molecule) by chemical modification.
  Evidence (PMID 27239701; Homo sapiens): Uridine-cytidine kinase (UCK) is a pyrimidine ribonucleoside kinase that catalyses the first step of the pyrimidine salvage pathway, the phosphorylation of uridine and cytidine to UMP and CMP, respectively.
- UCK2 up-regulates the quantity of cytidine 5'-monophosphate(2-) (small molecule) by chemical modification.
  Evidence (PMID 27239701; Homo sapiens): Uridine-cytidine kinase (UCK) is a pyrimidine ribonucleoside kinase that catalyses the first step of the pyrimidine salvage pathway, the phosphorylation of uridine and cytidine to UMP and CMP, respectively.
- UCK2 up-regulates the quantity of ADP(3-) (small molecule) by chemical modification.
  Evidence (PMID 27239701; Homo sapiens): Uridine-cytidine kinase (UCK) is a pyrimidine ribonucleoside kinase that catalyses the first step of the pyrimidine salvage pathway, the phosphorylation of uridine and cytidine to UMP and CMP, respectively.
- UCK1 (Uridine-cytidine kinase 1) up-regulates the quantity of ADP(3-) (small molecule) by chemical modification.
  Evidence (PMID 27239701; Homo sapiens): Uridine-cytidine kinase (UCK) is a pyrimidine ribonucleoside kinase that catalyses the first step of the pyrimidine salvage pathway, the phosphorylation of uridine and cytidine to UMP and CMP, respectively.
- UCK1 up-regulates the quantity of uridine 5'-monophosphate(2-) (small molecule) by chemical modification.
  Evidence (PMID 27239701; Homo sapiens): Uridine-cytidine kinase (UCK) is a pyrimidine ribonucleoside kinase that catalyses the first step of the pyrimidine salvage pathway, the phosphorylation of uridine and cytidine to UMP and CMP, respectively.
- UCK1 up-regulates the quantity of cytidine 5'-monophosphate(2-) (small molecule) by chemical modification.
  Evidence (PMID 27239701; Homo sapiens): Uridine-cytidine kinase (UCK) is a pyrimidine ribonucleoside kinase that catalyses the first step of the pyrimidine salvage pathway, the phosphorylation of uridine and cytidine to UMP and CMP, respectively.
- UCKL1 (Uridine-cytidine kinase-like 1) up-regulates the quantity of uridine 5'-monophosphate(2-) (small molecule) by chemical modification.
  Evidence (PMID 35583288; Homo sapiens): Uridine-cytidine kinase like-1 (UCKL-1) is a largely uncharacterized protein with high sequence similarity to other uridine-cytidine kinases (UCKs). UCKs play an important role in the pyrimidine salvage pathway, catalyzing the phosphorylation of uridine and cytidine to UMP and CMP, respectively.
- UCKL1 up-regulates the quantity of ADP(3-) (small molecule) by chemical modification.
  Evidence (PMID 35583288; Homo sapiens): Uridine-cytidine kinase like-1 (UCKL-1) is a largely uncharacterized protein with high sequence similarity to other uridine-cytidine kinases (UCKs). UCKs play an important role in the pyrimidine salvage pathway, catalyzing the phosphorylation of uridine and cytidine to UMP and CMP, respectively.
- UCKL1 up-regulates the quantity of cytidine 5'-monophosphate(2-) (small molecule) by chemical modification.
  Evidence (PMID 35583288; Homo sapiens): Uridine-cytidine kinase like-1 (UCKL-1) is a largely uncharacterized protein with high sequence similarity to other uridine-cytidine kinases (UCKs). UCKs play an important role in the pyrimidine salvage pathway, catalyzing the phosphorylation of uridine and cytidine to UMP and CMP, respectively.
- 2'-deoxycytidine (small molecule) up-regulates the quantity of 2'-deoxycytosine 5'-monophosphate(2-) (small molecule) as its precursor.
  Evidence (PMID 20637175; Homo sapiens): Human deoxycytidine kinase (dCK4; EC 2.7.1.74) catalyzes the phosphorylation of 2′-deoxycytidine (dCyd), 2′-deoxyadenosine and 2′-deoxyguanosine to their corresponding monophosphate forms, using ATP or UTP as phosphoryl donors. This reaction is the first and rate-limiting step of the deoxyribonucleoside salvage pathway, which provides deoxynucleoside triphosphates for DNA replication and repair as an alternative to de novo nucleotide synthesis
  Evidence (PMID 25215937; Homo sapiens): Thymidine kinase 2 (TK2, EC 27.1.21) catalyzes the transfer of the γ-phosphate group from ATP to the 5′-hydroxyl group of thymidine (dT), deoxycytidine (dC), or deoxyuridine (dU) to form their corresponding monophosphates.
- 2'-deoxyuridine (small molecule) up-regulates the quantity of dUMP(2-) (small molecule) as its precursor.
  Evidence (PMID 25215937; Homo sapiens): Thymidine kinase 2 (TK2, EC 27.1.21) catalyzes the transfer of the γ-phosphate group from ATP to the 5′-hydroxyl group of thymidine (dT), deoxycytidine (dC), or deoxyuridine (dU) to form their corresponding monophosphates.
- uridine (small molecule) up-regulates the quantity of cytidine (small molecule) as its precursor.
  Evidence (PMID 24183806; Homo sapiens): Cytidine deaminase (CDA, cytidine/2′-deoxycytidine aminohydrolase; EC 3.5.4.5, gene map locus 1p36.2-p35) is an enzyme of the pyrimidine salvage pathways, which catalyzes the formation of uridine and 2′-deoxyuridine by hydrolytic deamination of cytidine and 2′deoxycytidine, respectively.
- uridine (small molecule) up-regulates the quantity of uridine 5'-monophosphate(2-) (small molecule) as its precursor.
  Evidence (PMID 27239701; Homo sapiens): Uridine-cytidine kinase (UCK) is a pyrimidine ribonucleoside kinase that catalyses the first step of the pyrimidine salvage pathway, the phosphorylation of uridine and cytidine to UMP and CMP, respectively.
  Evidence (PMID 35583288; Homo sapiens): Uridine-cytidine kinase like-1 (UCKL-1) is a largely uncharacterized protein with high sequence similarity to other uridine-cytidine kinases (UCKs). UCKs play an important role in the pyrimidine salvage pathway, catalyzing the phosphorylation of uridine and cytidine to UMP and CMP, respectively.
- adenine (small molecule) up-regulates the quantity of AMP (small molecule) as its precursor.
  Evidence (PMID 15196008; Homo sapiens): In mammals, adenine phosphoribosyltransferase (APRT, EC 2.4.2.7) is present in all tissues and provides the only known mechanism for the metabolic salvage of adenine resulting from the polyamine biosynthesis pathway or from dietary sources. Phosphoribosyltransferases (PRTases) catalyze the displacement of a PRPP α-1'-pyrophosphate through a nitrogen-containing nucleophile. The reaction products are a β-1-substituted ribose 5'-phosphate and a free pyrophosphate (PP)
- 2'-deoxyguanosine (small molecule) up-regulates the quantity of 2'-deoxyguanosine 5'-monophosphate(2-) (small molecule) as its precursor.
  Evidence (PMID 20637175; Homo sapiens): Human deoxycytidine kinase (dCK4; EC 2.7.1.74) catalyzes the phosphorylation of 2′-deoxycytidine (dCyd), 2′-deoxyadenosine and 2′-deoxyguanosine to their corresponding monophosphate forms, using ATP or UTP as phosphoryl donors. This reaction is the first and rate-limiting step of the deoxyribonucleoside salvage pathway, which provides deoxynucleoside triphosphates for DNA replication and repair as an alternative to de novo nucleotide synthesis
- IMP (small molecule) up-regulates Nucleotide_synthesis (phenotype) (indirect).
  Evidence (PMID 19480389; Homo sapiens): IMPDH controls the gateway to guanine nucleotides, making it an "enzyme of consequence" for virtually every organism. IMP is the product of de novo purine nucleotide biosynthesis and the precursor to both adenine and guanine nucleotides
- cytidine (small molecule) up-regulates the quantity of cytidine 5'-monophosphate(2-) (small molecule) as its precursor.
  Evidence (PMID 27239701; Homo sapiens): Uridine-cytidine kinase (UCK) is a pyrimidine ribonucleoside kinase that catalyses the first step of the pyrimidine salvage pathway, the phosphorylation of uridine and cytidine to UMP and CMP, respectively.
  Evidence (PMID 20637175; Homo sapiens): Human deoxycytidine kinase (dCK4; EC 2.7.1.74) catalyzes the phosphorylation of 2′-deoxycytidine (dCyd), 2′-deoxyadenosine and 2′-deoxyguanosine to their corresponding monophosphate forms, using ATP or UTP as phosphoryl donors. This reaction is the first and rate-limiting step of the deoxyribonucleoside salvage pathway, which provides deoxynucleoside triphosphates for DNA replication and repair as an alternative to de novo nucleotide synthesis
  Evidence (PMID 35583288; Homo sapiens): Uridine-cytidine kinase like-1 (UCKL-1) is a largely uncharacterized protein with high sequence similarity to other uridine-cytidine kinases (UCKs). UCKs play an important role in the pyrimidine salvage pathway, catalyzing the phosphorylation of uridine and cytidine to UMP and CMP, respectively.
- thymidine (small molecule) up-regulates the quantity of dTMP(2-) (small molecule) as its precursor.
  Evidence (PMID 17407781; Homo sapiens): The two dTTP biosynthetic routes are the de novo and the salvage pathways. Human thymidine kinase 1 (hTK1) catalyzes the first enzymatic step in the salvage pathway converting thymidine into thymidine monophosphate.
  Evidence (PMID 25215937; Homo sapiens): Thymidine kinase 2 (TK2, EC 27.1.21) catalyzes the transfer of the γ-phosphate group from ATP to the 5′-hydroxyl group of thymidine (dT), deoxycytidine (dC), or deoxyuridine (dU) to form their corresponding monophosphates.
- 2'-deoxyinosine (small molecule) up-regulates the quantity of 2'-deoxyinosine 5'-phosphate(2-) (small molecule) as its precursor.
  Evidence (PMID 17073823; Homo sapiens): DGUOK [dG (deoxyguanosine) kinase] is one of the two mitochondrial deoxynucleoside salvage pathway enzymes involved in precursor synthesis for mtDNA (mitochondrial DNA) replication. DGUOK is responsible for the initial rate-limiting phosphorylation of the purine deoxynucleosides, using a nucleoside triphosphate as phosphate donor.
- AMP (small molecule) up-regulates the quantity of IMP (small molecule) as its precursor.
  Evidence (PMID 26321268; Homo sapiens): AMP deaminase (AMPD; EC 3.5.4.6) catalyzes hydrolysis of the amino group from the adenine ring of AMP resulting in production of inosine 5'-monophosphate (IMP) and ammonia.
- guanosine 5'-monophosphate(2-) (small molecule) up-regulates the quantity of IMP (small molecule) as its precursor.
  Evidence (PMID 33369428; Homo sapiens): The human GMPR enzyme maintains the intracellular balance between the adenine and guanine nucleotide pools. The chemical reaction of this enzyme proceeds by deamination and hydride transfer steps. In deamination, the thiol group of Cys186 reacts on C2 of 5GP to form an intermediate E-XMP. In the second step, nicotinamide moves adjacent to C2 of E-XMP to allow hydride ion transfer, resulting in the production of inosine-5′-monophosphate (IMP) (Figure S4).

Genes: AMPD1, AMPD2, AMPD3, APRT, CDA, DCK, DGUOK, GMPR, HPRT1, MAPDA, PNP, PUDP, TK1, TK2, TYMP, UCK1, UCK2, UCKL1, UPP1, UPP2